Ortholog: peptidyl-prolyl cis-trans isomerase-like 2
KEGG ortholog K10598
Symbol: PPIL2, CYC4, CHP60
EC: 5.2.1.8

Pathways
- Ubiquitin mediated proteolysis (map04120)

Functional classification
- KEGG Orthology (KO) > Brite Hierarchies > Protein families: genetic information processing > Spliceosome
- KEGG Orthology (KO) > Brite Hierarchies > Protein families: genetic information processing > Chaperones and folding catalysts
- KEGG Orthology (KO) > Brite Hierarchies > Protein families: genetic information processing > Ubiquitin system
- Enzymes > 5. Isomerases > 5.2  cis-trans-Isomerases > 5.2.1  cis-trans Isomerases (only sub-subclass identified to date) > 5.2.1.8  peptidylprolyl isomerase
- Spliceosome > Complex B > U4/U6.U5 tri-snRNP components > U4/U6.U5 tri-snRNP related factors
- Spliceosome > Complex C > U4/U6.U5 tri-snRNP components > U4/U6.U5 tri-SnRNP related factors
- Spliceosome > Other splicing related proteins > Minor spliceosome components > Minor spliceosome associated proteins
- Chaperones and folding catalysts > Protein folding catalysts > Peptidyl prolyl isomerase > Cyclophilin
- Ubiquitin system > Ubiquitin ligases (E3) > U-box type E3

Genes in model organisms
- Homo sapiens (human): PPIL2
- Mus musculus (house mouse): Ppil2
- Drosophila melanogaster (fruit fly): CG7747
- Caenorhabditis elegans (nematode): cyn-4
- Arabidopsis thaliana (thale cress): PUB49
- Rattus norvegicus (rat): 134479414, 134479420, 134479421, Ppil2
- Danio rerio (zebrafish): ppil2
- Schizosaccharomyces pombe (fission yeast): cyp8
- Oryza sativa japonica (Japanese rice): 4331972

Cross-references
- GO: 0003755

References
- Carson R et al. Variation in RTN3 and PPIL2 genes does not influence platelet membrane beta-secretase activity or susceptibility to alzheimer's disease in the northern Irish population. Neuromolecular Med 11:337-44 (2009) doi:10.1007/s12017-009-8080-3
- Page AP and Winter AD. A divergent multi-domain cyclophilin is highly conserved between parasitic and free-living nematode species and is important in larval muscle development. Mol Biochem Parasitol 95:215-27 (1998) PMID:9803414
